Possible Homo sapiens genes, matched automatically to the figure's text: LPA, AREG, EREG, EGF, RHO
Possible Mus musculus genes, matched automatically to the figure's text: Areg, Ereg, Egf, Rho, ras

Caption: Activation of ERBB family receptors by growth factors can activate RAS MAPK signaling. The RAF effector deactivates MST1 and MST2 by preventing dimerization. RAS can also be activated by G-protein coupled receptors. Activation of G heterodimer proteins (Gα, G11, and Gq) by GPCR could stimulate RHO activity. RHO activity inhibits MST and LATS by regulating actin dynamics. In addition, RHO inhibits cAMP-dependent protein kinase A. In contrast, GPCR activation activates protein kinase A and suppresses LATS, thereby facilitating YAP nuclear localization. It should be noted that protein kinase A has different effects across a range of substrates (for example, RAF is associated with MST repression and LATS also facilitates YAP activity).
Paper: The Hippo Tumor Suppressor Pathway (YAP/TAZ/TEAD/MST/LATS) and EGFR-RAS-RAF-MEK in cancer metastasis. Mohammad Reza Zinatizadeh, et al. Genes Dis. 2021 Jan;8(1):48-60. PMC7859453, F3
Pathway figure: Activation of ERBB family receptors by growth factors can activate RAS MAPK signaling
